hsa-miR-2467-3p
Organism: Homo sapiens
Identifier: MIMAT0019953

Regulation collected from pathway and interaction resources:
- NFKB1 (Nuclear factor NF-kappa-B p105 subunit) induces transcription of hsa-miR-2467-3p [TransmiR; PMID 24418602]